Enzymatic degradation of dopamine by COMT
Signed pathway graph from Reactome. Organism: Homo sapiens.

H2O activates or gives rise to (+) NH3; H2O2
O2 activates or gives rise to (+) NH3; H2O2
Acylcarnitine activates or gives rise to (+) S-Adenosylhomocysteine
COMT activates or gives rise to (+) S-Adenosylhomocysteine
Dopamine activates or gives rise to (+) S-Adenosylhomocysteine
MAOA-FAD complex activates or gives rise to (+) H2O2

Genes (1): COMT